Curated chemical-gene interactions, Comparative Toxicogenomics Database
Organism: Homo sapiens

The compound results in decreased activity of protein:
- CYP2C9, CYP2D6, CYP3A4 (PMID 11375247)
- CYP1A2, CYP2E1 (PMID 15618748)

Interactions in context:
- the compound inhibits the reaction [Chlorpyrifos metabolite results in decreased activity of ACHE protein] (PMID 30625376)
- the compound inhibits the reaction [Benzo(a)pyrene results in increased expression of CD86 protein] (PMID 21742781)
- the compound inhibits the reaction [Skatole results in increased expression of CYP1A1 mRNA] (PMID 20187624)
- the compound inhibits the reaction [CYP2C9 protein results in increased hydroxylation of Diclofenac] (PMID 15618748)
- the compound inhibits the reaction [CYP2D6 protein results in increased hydroxylation of bufuralol] (PMID 15618748)
- the compound inhibits the reaction [[[SULT1A1 protein co-treated with CYP2E1 protein] results in increased susceptibility to 1-methylpyrene] which results in increased mutagenesis of HPRT1 gene] (PMID 25243916)
- the compound inhibits the reaction [Skatole results in increased expression of CYP2F1 mRNA] (PMID 20187624)
- the compound inhibits the reaction [Beclomethasone results in increased expression of CYP3A5 mRNA] (PMID 24555085)
- the compound inhibits the reaction [captax results in increased expression of H2AX protein] (PMID 35279910)
- the compound inhibits the reaction [propylene dichloride results in increased phosphorylation of H2AX protein] (PMID 28300663)
- the compound inhibits the reaction [Trichloroethylene results in increased phosphorylation of H2AX protein] (PMID 29722447)
- the compound inhibits the reaction [[Acetaminophen co-treated with Buthionine Sulfoximine] results in increased expression of HMOX1 mRNA] (PMID 18227147)
- the compound inhibits the reaction [[Butylated Hydroxyanisole co-treated with Buthionine Sulfoximine] results in increased expression of HMOX1 mRNA] (PMID 18227147)
- the compound inhibits the reaction [[Diclofenac co-treated with Buthionine Sulfoximine] results in increased expression of HMOX1 mRNA] (PMID 18227147)
- the compound inhibits the reaction [[Ticlopidine co-treated with Buthionine Sulfoximine] results in increased expression of HMOX1 mRNA] (PMID 18227147)

Effects on cell and tissue processes:
- the compound inhibits the reaction [ochratoxin A results in increased cell death], in Kidney Tubules, Proximal, Epithelial Cells, Cells, Cultured (PMID 32905824)
- the compound affects the reaction [1-methylpyrene results in decreased cellular metabolic process], in Liver, Cell Line, Tumor (PMID 33057863)
- the compound inhibits the reaction [beta-apo-8'-carotenal promotes the reaction [Benzo(a)pyrene results in increased cellular response to DNA damage stimulus]], in Lung, Cell Line, Tumor (PMID 16970932)
- the compound inhibits the reaction [beta Carotene affects the reaction [Benzo(a)pyrene results in increased cellular response to DNA damage stimulus]], in Lung, Cell Line, Tumor (PMID 16970932)
- the compound inhibits the reaction [[[SULT1A1 protein co-treated with CYP2E1 protein] results in increased susceptibility to 2,5,2',5'-tetrachlorobiphenyl] which results in increased chromosome segregation], in Lung, Fibroblasts, Cell Line (PMID 27913846)
- the compound inhibits the reaction [[Mitoxantrone affects import into cell] which results in decreased uptake of Neutral Red], in Myocytes, Cardiac, Cell Line (PMID 36216988)
- the compound inhibits the reaction [1-methylpyrene results in increased micronucleus organization], in Liver, Cell Line, Tumor (PMID 33057863)
- the compound inhibits the reaction [2,2',4,4',5-brominated diphenyl ether results in increased micronucleus organization], in Liver, Cell Line, Tumor (PMID 39515574)
- the compound inhibits the reaction [Carbamazepine results in increased micronucleus organization], in Liver, Cell Line, Tumor (PMID 36995427)
- the compound inhibits the reaction [[CYP1A1 protein results in increased susceptibility to bisphenol AF] which results in increased micronucleus organization], in Hep G2 Cells (PMID 35395335)
- the compound inhibits the reaction [triphenyl phosphate results in increased micronucleus organization], in Liver, Cell Line, Tumor (PMID 36372259)
- the compound inhibits the reaction [tris(2-butoxyethyl) phosphate results in increased micronucleus organization], in Liver, Cell Line, Tumor (PMID 38823534)
- the compound inhibits the reaction [Aflatoxin B1 results in increased negative regulation of cellular metabolic process], in Liver, Hepatocytes, Cells, Cultured (PMID 29445054)
- the compound inhibits the reaction [Aflatoxin B1 results in increased negative regulation of cellular metabolic process], in Hepatocytes, Cell Line, Tumor (PMID 29445054)
- the compound inhibits the reaction [Cyclophosphamide results in increased negative regulation of cellular metabolic process], in Liver, Hepatocytes, Cells, Cultured (PMID 29445054)
- the compound inhibits the reaction [Cyclophosphamide results in increased negative regulation of cellular metabolic process], in Hepatocytes, Cell Line, Tumor (PMID 29445054)
- the compound results in increased negative regulation of monooxygenase activity, in Sf9 Cells (PMID 33253783)
- [the compound results in increased negative regulation of monooxygenase activity] which results in decreased oxidoreductase activity, acting on paired donors, with incorporation or reduction of molecular oxygen, reduced flavin or flavoprotein as one donor, and incorporation of one atom of oxygen, in Sf9 Cells (PMID 33253783)
- the compound inhibits the reaction [arecoline 1-oxide results in increased positive regulation of reactive oxygen species biosynthetic process], in Liver, Cell Line (PMID 29964313)
- the compound inhibits the reaction [[Trichloroethylene affects reactive oxygen species metabolic process] which results in increased abundance of Reactive Oxygen Species], in Hepatocytes, Cells, Cultured (PMID 29722447)
- the compound results in decreased xenobiotic metabolic process, in Sf9 Cells (PMID 33253783)
- [the compound results in decreased xenobiotic metabolic process] which results in decreased metabolism of Meloxicam, in Sf9 Cells (PMID 33253783)
- [[the compound results in decreased xenobiotic metabolic process] which results in decreased metabolism of Meloxicam] which results in decreased chemical synthesis of Pyruvaldehyde, in Sf9 Cells (PMID 33253783)
- [the compound results in decreased xenobiotic metabolic process] which results in decreased metabolism of sudoxicam, in Sf9 Cells (PMID 33253783)
- [[the compound results in decreased xenobiotic metabolic process] which results in decreased metabolism of sudoxicam] which results in decreased chemical synthesis of Glyoxal, in Sf9 Cells (PMID 33253783)

Compound: 1-aminobenzotriazole (MeSH C033020)
